Enzyme: 3-oxolaurate decarboxylase
EC 4.1.1.56
Class: Lyases > Carbon-carbon lyases > Carboxy-lyases
Systematic name: 3-oxododecanoate carboxy-lyase (2-undecanone-forming)
Also called: beta-ketolaurate decarboxylase; beta-ketoacyl decarboxylase; 3-oxododecanoate carboxy-lyase

## Reaction
  3-oxododecanoate = 2-undecanone + CO2

## Reactions in KEGG
  3-Oxododecanoic acid <=> 2-Undecanone + CO2 (R03747)

## Substrates
  3-oxododecanoate

## Products
  2-undecanone; CO2

## Comment
  Also decarboxylates other C14 to C16 oxo acids.

## History
  EC 4.1.1.56 created 1972

## References
  FRANKE W et al. [On the knowledge of fatty acid catabolism by mold fungi. III. On a decarboxylase for average beta-ketomonocarbonic acids (beta-ketolaurate decarboxylase)] Arch Mikrobiol 40:73-93 (1961) PMID:13701396
